Class: catalytic receptor

Ligands:
Endogenous: G-CSF [CSF3] (agonist; human)
Endogenous: GM-CSF [CSF2] (agonist; human)

Target: Granulocyte macrophage colony-stimulating factor receptor
Family: IL-3 receptor family
Subunits: GM-CSF receptor, α subunit|Cytokine receptor common β subunit